Pathway figure: 13C Isotope-Assisted Methods for Quantifying Glutamine Metabolism in Cancer Cells
Paper: 13C Isotope-Assisted Methods for Quantifying Glutamine Metabolism in Cancer Cells. Jie Zhang, et al. Methods Enzymol. ;542:369-389. PMC4392845, Figure 19.1
Automatic matches of the figure's words to Homo sapiens gene names (unchecked): CS, IDH1, IDH2, GLS, FH, OGDH

Caption: The figure shows the two major routes for glutamine metabolism in mammalian cells, glutaminolysis and reductive carboxylation. In either pathway, glutamine is first deaminated to glutamate, which is then converted to α-ketoglutarate via glutamate dehydrogenase (GDH) or transamination. In glutaminolysis, α-ketoglutarate is oxidized to malate via the TCA cycle and subsequently decarboxylated to pyruvate via malic enzyme (ME) or oxidized to oxaloacetate via malate dehydrogenase (MDH). In reductive carboxylation, α-ketoglutarate is reductively converted via isocitrate dehydrogenase (IDH) to isocitrate, which is then isomerized to citrate. Abbreviations: LDH, lactate dehydrogenase; PDH, pyruvate dehydrogenase; CS, citrate synthase; ACL, ATP citrate lyase; ACO, aconitase; OGDH, oxoglutarate dehydrogenase; SDH, succinate dehydrogenase; FH, fumarase; MDH, malate dehydrogenase; GLS, glutaminase.
